Relations of Homo sapiens ZC3HAV1L in Comparative Toxicogenomics Database, through Pathway Commons
Pathway Commons computed the links between genes from records about chemicals. Many just mean that two genes share a chemical or a treatment in the cited papers.

ZC3HAV1L has its expression controlled by NOG [PMID 27188386].
ZC3HAV1L has its state changed by OGA.
ZC3HAV1L is affected by 17beta-estradiol [PMID 23019147, 31614463]; 2,2',4,4'-Tetrabromodiphenyl ether [PMID 31675489]; 2,3,7,8-tetrachlorodibenzodioxine [PMID 27913140, 33387578]; 2,4,6-tribromophenol [PMID 31675489]; 2,4-dibromophenyl 2,4,6-tribromophenyl ether [PMID 31675489]; 3,3',5,5'-tetrabromobisphenol A [PMID 31675489]; N(alpha)-methyl-L-tryptophan [PMID 31054353]; aflatoxin B1 [PMID 27153756]; all-trans-retinoic acid [PMID 21934132, 33167477]; aristolochic acid A [PMID 33212167]; atrazine [PMID 22378314, 29505797]; benzo[a]pyrene [PMID 20064835, 27901495]; benzo[a]pyrene diol epoxide I [PMID 19150397]; bisphenol A [PMID 31675489, 37567409]; butanal [PMID 26079696]; caffeine [PMID 35688186]; crotonaldehyde [PMID 20471460]; decabromodiphenyl ether [PMID 31675489]; dorsomorphin [PMID 27188386]; enzyme inhibitor [PMID 23301498]; ethyl methanesulfonate [PMID 23649840]; formaldehyde [PMID 23649840]; indometacin [PMID 16984733]; ivermectin [PMID 32959892]; methyl methanesulfonate [PMID 23649840].
ZC3HAV1L is affected by paracetamol [PMID 22230336]; pentanal [PMID 26079696]; ribonucleotide; sodium dodecyl sulfate [PMID 31734321]; sunitinib [PMID 31533062]; trichostatin A [PMID 24935251, 26272509, 27188386]; valproic acid [PMID 29154799].